Text mining of the figure suggests these Homo sapiens genes: EIF2A, ATF4, XBP1

Caption: The signalling pathways of UPR. (a) During normal conditions, Bip/GRP78 binding to IRE1α, PERK, and ATF6α maintains the three transducers in an inactive state. In stressed conditions, Bip/GRP78 dissociates from IRE1α, PERK, and ATF6α to help the folding of secretory proteins and allows the activation of the transducers []. (b) After the release from Bip/GRP78, IRE1α dimerizes and autophosphorylates to activate its kinase and endoribonuclease domains []. Activated IRE1α cleaves 26 nucleotides from the mRNA encoding the X-box-binding protein 1 (XBP1) allowing the translation of XBP1 []. Bip/GRP78 dissociation enables also PERK activation through dimerization and trans-autophosphorylation. Activated PERK phosphorylates eIF2α at Ser51 leading to attenuation of protein synthesis, thereby reducing ER protein load. During this condition, some mRNA, such as the activating transcription factor 4 (ATF4) mRNA, are preferentially translated []. During severe ER stress, ATF4 strongly induces CHOP that triggers the apoptotic programme in different ways []. The eIF2α-ATF4 axis can also be activated by other cytosolic kinases allowing the regulation of global protein synthesis and the preferential translation of specific mRNA in response to different stimuli in a convergent signalling pathway known as integrated stress response (ISR) [, ]. ATF6α is the third ER stress sensor located in the ER membrane. Upon ER stress and release by Bip/GRP78, ATF6α is packaged into COPII vesicles and transferred to the cis-Golgi where it undergoes intramembrane proteolysis-specific cleavage by site 1 protease (S1P) and S2P to produce a transcriptionally active fragment (pATF6α). (c) XBP1, ATF4, and pATF6α migrate into the nucleus to activate the transcription of specific UPR genes involved in protein folding and trafficking, ERAD, cellular metabolism, autophagy, and apoptosis [, ]. Bip: Bip/GRP78; uXBP1: unspliced XBP1; sXBP1: spliced XBP1.
Paper: Targeting the Endoplasmic Reticulum Unfolded Protein Response to Counteract the Oxidative Stress-Induced Endothelial Dysfunction. Giuseppina Amodio, et al. Oxid Med Cell Longev. 2018;2018:4946289. PMC5872601, F1
Pathway figure: The signalling pathways of UPR
